One subsystem of Sco-GEM, a genome-scale metabolic model of Streptomyces coelicolor A3(2): 1 reaction and 1 gene.
The model file names no subsystems; reactions are grouped by the subsystem or pathway that their identifiers have in BiGG, VMH, KEGG or MetaCyc, so a group may be only a fragment of its pathway.

1. D-ribulose-phosphate aldolase
   D-ribulose1-phosphate <=> Dihydroxyacetone phosphate + Glycolaldehyde  (cytoplasm)
   Genes: G_SCO1844
   MetaNetX MNXR115814

Subsystem: D-arabinose degradation I